A drug group

Class
* Antibacterial
* DG01787  Sulfonamide antibacterial
* DG01784  Short-acting sulfonamide

Name of this drug group: Sulfadimidine
KEGG drug group DG00597

Members
* D02436  Sulfamethazine (USP); Sulfadimidine (INN)
* D08539  Sulfadimidine sodium

Comment
* ATC code: J01EB03
